EC 1.14.19.30: acyl-lipid (8-3)-desaturase (BRENDA) (part 1 of 2)
Synonyms: acyl-lipid 5-desaturase, AL21, C20 DELTA5cis-desaturase, D5b, D5D, D5des, delta 5 desaturase, DELTA 5 fatty acid desaturase, delta-5 desaturase, DELTA5 desaturase, DELTA5 fatty acid desaturase, DELTA5-Des, DELTA5-desaturase, DELTA5-fatty acid desaturase, DELTA5-fatty-acid desaturase, DES5, FadA, FadB, FADS1, FAT-4, fatty acid desaturase, PPDES5, PsD5Des
BRENDA pathways: arachidonate biosynthesis
MetaCyc pathways: arachidonate biosynthesis I (6-desaturase, lower eukaryotes); arachidonate biosynthesis IV (8-detaturase, lower eukaryotes); icosapentaenoate biosynthesis I (lower eukaryotes); icosapentaenoate biosynthesis V (8-desaturase, lower eukaryotes)

Fujiwara, Y.; Okayasu, T.; Ishibashi, T.; Imai, Y. Immunochemical evidence for the enzymatic difference of DELTA6-desaturase from DELTA9- and DELTA5-desaturase in rat liver microsomes (1983), Biochem. Biophys. Res. Commun., 110, 36-41.
Organisms: Rattus norvegicus
Natural substrates and products: (8Z,11Z,14Z)-icosa-8,11,14-trienoyl-[glycerolipid] + ferrocytochrome b5 + O2 + H+ -> (5Z,8Z,11Z,14Z)-icosatetra-5,8,11,14-tetraenoyl-[glycerolipid] + ferricytochrome b5 + H2O
Cofactors: cytochrome b5
Localisation: microsome
Source tissue: liver
Names used: DELTA5 desaturase

Michaelson, L.V.; Lazarus, C.M.; Griffiths, G.; Napier, J.A.; Stobart, A.K. Isolation of a DELTA5-fatty acid desaturase gene from Mortierella alpina (1998), J. Biol. Chem., 273, 19055-19059.
Organisms: Mortierella alpina, Mortierella alpina CBS 210.32
Protein: DES1 (O74212) [Mortierella alpina, Mortierella alpina CBS 210.32]
Reaction and mechanism: an (8Z,11Z,14Z)-icosa-8,11,14-trienoyl-[glycerolipid] + 2 ferrocytochrome b5 + O2 + 2 H+ = a (5Z,8Z,11Z,14Z)-icosatetra-5,8,11,14-tetraenoyl-[glycerolipid] + ferricytochrome b5 + 2 H2O ((1)) [Mortierella alpina]; an (8Z,11Z,14Z,17Z)-icosa-8,11,14,17-tetraenoyl-[glycerolipid] + 2 ferrocytochrome b5 + O2 + 2 H+ = a (5Z,8Z,11Z,14Z,17Z)-icosa-5,8,11,14,17-pentaenoyl-[glycerolipid] + ferricytochrome b5 + 2 H2O ((2)) [Mortierella alpina]
Natural substrates and products: an (8Z,11Z,14Z)-icosa-8,11,14-trienoyl-[glycerolipid] + 2 ferrocytochrome b5 + O2 + 2 H+ -> a (5Z,8Z,11Z,14Z)-icosatetra-5,8,11,14-tetraenoyl-[glycerolipid] + ferricytochrome b5 + 2 H2O [Mortierella alpina, Mortierella alpina CBS 210.32]
Substrates and products: an (8Z,11Z,14Z)-icosa-8,11,14-trienoyl-[glycerolipid] + 2 ferrocytochrome b5 + O2 + 2 H+ -> a (5Z,8Z,11Z,14Z)-icosatetra-5,8,11,14-tetraenoyl-[glycerolipid] + ferricytochrome b5 + 2 H2O ((8Z,11Z,14Z)-icosa-8,11,14-trienoate i.e. di-homo-gamma-linolenate. The enzyme contains a cytochrome b5 domain that acts as the direct electron donor to the active site of the desaturase, and does not require an external cytochrome; product: (5Z,8Z,11Z,14Z)-icosatetra-5,8,11,14-tetraenoate i.e. arachidonate) [Mortierella alpina, Mortierella alpina CBS 210.32]
Subunits: x * 56000, SDS-PAGE [Mortierella alpina]
Molecular weight: 56000 Da (x * 56000, SDS-PAGE) [Mortierella alpina]
Cloning: expression in the yeast Saccharomyces cerevisiae. The yeast cells acquire functional DELTA5-desaturase activity and are capable of synthesizing arachidonic acid from the substrate di-homo-gamma-linolenic acid [Mortierella alpina]
Names used: acyl-lipid 5-desaturase [Mortierella alpina]; D5des [Mortierella alpina]; DELTA5-fatty-acid desaturase [Mortierella alpina]; DES5 [Mortierella alpina]

Kaewsuwan, S.; Cahoon, E.B.; Perroud, P.F.; Wiwat, C.; Panvisavas, N.; Quatrano, R.S.; Cove, D.J.; Bunyapraphatsara, N. Identification and functional characterization of the moss Physcomitrella patens DELTA5-desaturase gene involved in arachidonic and eicosapentaenoic acid biosynthesis (2006), J. Biol. Chem., 281, 21988-21997.
Organisms: Physcomitrium patens
Substrates and products: an (8Z,11Z,14Z)-icosa-8,11,14-trienoyl-[glycerolipid] + 2 ferrocytochrome b5 + O2 + 2 H+ -> a (5Z,8Z,11Z,14Z)-icosatetra-5,8,11,14-tetraenoyl-[glycerolipid] + ferricytochrome b5 + 2 H2O ((8Z,11Z,14Z)-icosa-8,11,14-trienoate i.e. di-homo-gamma-linolenate. Expression of the enzyme in Saccharomyces cerevisiae results in the production of the DELTA5-containing fatty acid arachidonic acid in cells that are provided di-homo-gamma-linolenic acid; product: (5Z,8Z,11Z,14Z)-icosatetra-5,8,11,14-tetraenoate i.e. arachidonate); an (8Z,11Z,14Z,17Z)-icosa-8,11,14,17-tetraenoyl-[glycerolipid] + 2 ferrocytochrome b5 + O2 + 2 H+ -> a (5Z,8Z,11Z,14Z,17Z)-icosa-5,8,11,14,17-pentaenoyl-[glycerolipid] + ferricytochrome b5 + 2 H2O; no products are detected with the C18 fatty acid linoleic and gamma-linolenic acids or with the C22 fatty acid adrenic and docosapentaenoic acids
Cloning: expression of the enzyme in Saccharomyces cerevisiae results in the production of the DELTA5-containing fatty acid arachidonic acid in cells that are provided di-homo-gamma-linolenic acid
Names used: DELTA5-desaturase; PPDES5

Zhou, X.R.; Robert, S.S.; Petrie, J.R.; Frampton, D.M., Mansour, M.P.; Blackburn, S.I.; Nichols, P.D.; Green, A.G.; Singh, S.P. Isolation and characterization of genes from the marine microalga Pavlova salina encoding three front-end desaturases involved in docosahexaenoic acid biosynthesis (2007), Phytochemistry, 68, 785-796.
Organisms: Rebecca salina
Protein: D5Des (A4KDP0)
Substrates and products: an (8Z,11Z,14Z)-icosa-8,11,14-trienoyl-[glycerolipid] + 2 ferrocytochrome b5 + O2 + 2 H+ -> a (5Z,8Z,11Z,14Z)-icosatetra-5,8,11,14-tetraenoyl-[glycerolipid] + ferricytochrome b5 + 2 H2O; an (8Z,11Z,14Z,17Z)-icosa-8,11,14,17-tetraenoyl-[glycerolipid] + 2 ferrocytochrome b5 + O2 + 2 H+ -> a (5Z,8Z,11Z,14Z,17Z)-icosa-5,8,11,14,17-pentaenoyl-[glycerolipid] + ferricytochrome b5 + 2 H2O
Expression: down-regulated (the expression is reduced when Pavlova salina is grown at 15°C. The ratio of expression of desaturases in samples grown at 25°C and 20°C, is 5times greater for the DELTA4-desaturase than for the DELTA5-desaturase gene); up-regulated (higher growth temperature increases the expression of front-end desaturase genes)
Cloning: expression in yeast and in Arabidopsis thaliana
Names used: PsD5Des

Tavares, S.; Grotkjaer, T.; Obsen, T.; Haslam, R.; Napier, J.; Gunnarsson, N. Metabolic engineering of Saccharomyces cerevisiae for production of eicosapentaenoic acid, using a novel DELTA5-desaturase from Paramecium tetraurelia (2011), Appl. Environ. Microbiol., 77, 1854-1861.
Organisms: Leishmania major, Mortierella alpina, Ostreococcus sp. 'lucimarinus', Ostreococcus tauri, Paramecium tetraurelia
Natural substrates and products: (8Z,11Z,14Z)-icosa-8,11,14-trienoyl-[glycerolipid] + ferrocytochrome b5 + O2 + H+ -> (5Z,8Z,11Z,14Z)-icosatetra-5,8,11,14-tetraenoyl-[glycerolipid] + ferricytochrome b5 + H2O [Leishmania major, Paramecium tetraurelia, Mortierella alpina, Ostreococcus tauri, Ostreococcus sp. 'lucimarinus']; (8Z,11Z,14Z,17Z)-icosa-8,11,14,17-tetraenoyl-[glycerolipid] + ferrocytochrome b5 + O2 + H+ -> (5Z,8Z,11Z,14Z,17Z)-icosa-5,8,11,14,17-pentaenoyl-[glycerolipid] + ferricytochrome b5 + H2O [Leishmania major, Paramecium tetraurelia, Mortierella alpina, Ostreococcus tauri, Ostreococcus sp. 'lucimarinus']
Cofactors: cytochrome b5 [Leishmania major, Paramecium tetraurelia, Mortierella alpina, Ostreococcus tauri, Ostreococcus sp. 'lucimarinus']
Cloning: expressed in Saccharoymces cerevisiae strain CEN.PK 113-5D [Leishmania major, Paramecium tetraurelia, Mortierella alpina, Ostreococcus tauri, Ostreococcus sp. 'lucimarinus']
Names used: D5D [Leishmania major, Paramecium tetraurelia, Mortierella alpina, Ostreococcus tauri, Ostreococcus sp. 'lucimarinus']; DELTA5 desaturase [Leishmania major, Paramecium tetraurelia, Mortierella alpina, Ostreococcus tauri, Ostreococcus sp. 'lucimarinus']

Watts, J.; Browse, J. Isolation and characterization of a DELTA5-fatty acid desaturase from Caenorhabditis elegans (1999), Arch. Biochem. Biophys., 362, 175-182.
Organisms: Caenorhabditis elegans
Substrates and products: (7Z)-octadec-7-enoic acid + ferrocytochrome b5 + O2 + H+ -> (5Z,7Z)-octadeca-5,7-dienoic acid + ferricytochrome b5 + H2O (5% conversion); di-homo-gamma-linolenic acid + ferrocytochrome b5 + O2 + H+ -> arachidonic acid + ferricytochrome b5 + H2O (55% conversion); eicosa-11,14,17-trienoic acid + acceptor + O2 + H+ -> eicosa-5,11,14,17-tetraenoic acid + ? (product: i.e. juniperoic acid); eicosa-11,14-dienoic acid + acceptor + O2 + H+ -> eicosa-5,11,14-trienoic acid + ? (product: i.e. sciadonoic acid); no activity with 20:1DELTA11, 18:2DELTA9,12, and 18:3DELTA9,12,15
Cofactors: cytochrome b5
Cloning: expressed in Saccharomyces cerevisiae strain InvSc1
Names used: DELTA5 fatty acid desaturase; FAT-4

Leikin, A.; Brenner, R. In vivo phospholipid modification induces changes in microsomal DELTA5-desaturase activity (1992), Biochim. Biophys. Acta, 1165, 189-193.
Organisms: Rattus norvegicus
Natural substrates and products: (8Z,11Z,14Z)-icosa-8,11,14-trienoyl-[glycerolipid] + ferrocytochrome b5 + O2 + H+ -> (5Z,8Z,11Z,14Z)-icosatetra-5,8,11,14-tetraenoyl-[glycerolipid] + ferricytochrome b5 + H2O
Cofactors: cytochrome b5
Localisation: microsome
Source tissue: liver
Names used: DELTA5 desaturase

Baugh, S.; Pabba, P.; Barbosa, J.; Coulter, E.; Desai, U.; Gay, J.; Gopinathan, S.; Han, Q.; Hari, R.; Kimball, S.; Nguyen, H.; Ni, C.; Powell, D.; Smith, A.; Terranova, K.; Wilson, A.; Yu, X.; Lombardo, V. Design, synthesis, and in vivo activity of novel inhibitors of delta-5 desaturase for the treatment of metabolic syndrome (2015), Bioorg. Med. Chem. Lett., 25, 3836-3839.
Organisms: Mus musculus
Inhibitors (-): 2-(2,2,3,3,3-pentafluoropropoxy)-3-[4-(2,2,2-trifluoroethoxy)phenyl]-5,7-dihydro-3H-pyrrolo[2,3-d]pyrimidine-4,6-dione; 2-amino-5-chloro-N-(3-chlorophenyl)benzamide; 2-amino-N-(3-chlorophenyl)-5-fluorobenzamide; 2-amino-N-(3-chlorophenyl)benzamide; 2-amino-N-(3-fluorophenyl)benzamide; 2-amino-N-[3-(propan-2-yl)phenyl]benzamide; 4-isopentoxyaniline; 5-bromo-N-(3-chlorophenyl)-1H-indazol-3-amine; 5-chloro-N-(3-chlorophenyl)-1H-indazol-3-amine; dibenzoazepine; N-(3-chlorophenyl)-1H-indazol-3-amine; N-(3-chlorophenyl)-2,3-dihydro-1H-inden-1-amine; N-(3-chlorophenyl)-2-hydroxy-5-methoxybenzamide; N-(3-chlorophenyl)-2-hydroxybenzamide; N-(3-chlorophenyl)-5-(trifluoromethoxy)-1H-indazol-3-amine; N-(3-chlorophenyl)-5-(trifluoromethyl)-1H-indazol-3-amine; N-(3-chlorophenyl)-5-ethoxy-2-hydroxybenzamide; N-(3-chlorophenyl)-5-fluoro-1H-indazol-3-amine; N-(3-chlorophenyl)-5-methoxy-1H-indazol-3-amine; N-(3-chlorophenyl)-5-methyl-1H-indazol-3-amine; N-(3-chlorophenyl)furo[3,2-c]pyridin-4-amine; N-(3-chlorophenyl)naphthalen-1-amine; N-(3-chlorophenyl)quinazolin-4-amine; N-(3-chlorophenyl)quinolin-4-amine; N-(3-chlorophenyl)thieno[2,3-d]pyrimidin-4-amine; N-(3-chlorophenyl)thieno[3,2-d]pyrimidin-4-amine; N-(3-fluorophenyl)-1H-indazol-3-amine; sesamin
IC50: 0.000005 mM for 5-chloro-N-(3-chlorophenyl)-1H-indazol-3-amine (pH and temperature not specified in the publication); 0.000006 mM for N-(3-chlorophenyl)-5-methyl-1H-indazol-3-amine (pH and temperature not specified in the publication); 0.000008 mM for N-(3-chlorophenyl)-5-methoxy-1H-indazol-3-amine (pH and temperature not specified in the publication); 0.000011 mM for N-(3-chlorophenyl)quinazolin-4-amine (pH and temperature not specified in the publication); 0.000015 mM for N-(3-chlorophenyl)-2-hydroxy-5-methoxybenzamide (pH and temperature not specified in the publication); 0.000017 mM for N-(3-chlorophenyl)naphthalen-1-amine (pH and temperature not specified in the publication); 0.000018 mM for N-(3-chlorophenyl)quinolin-4-amine (pH and temperature not specified in the publication); 0.000021 mM for 5-bromo-N-(3-chlorophenyl)-1H-indazol-3-amine (pH and temperature not specified in the publication); 0.000034 mM for 2-amino-5-chloro-N-(3-chlorophenyl)benzamide (pH and temperature not specified in the publication); 0.00005 mM for N-(3-chlorophenyl)thieno[3,2-d]pyrimidin-4-amine (pH and temperature not specified in the publication); 0.000058 mM for sesamin (pH and temperature not specified in the publication); 0.000058 mM for 2-amino-N-(3-chlorophenyl)benzamide (pH and temperature not specified in the publication); 0.000058 mM for N-(3-chlorophenyl)-5-fluoro-1H-indazol-3-amine (pH and temperature not specified in the publication); 0.000059 mM for N-(3-fluorophenyl)-1H-indazol-3-amine (pH and temperature not specified in the publication); 0.000067 mM for 2-amino-N-(3-chlorophenyl)-5-fluorobenzamide (pH and temperature not specified in the publication); 0.000084 mM for N-(3-chlorophenyl)-1H-indazol-3-amine (pH and temperature not specified in the publication); 0.000173 mM for N-(3-chlorophenyl)-2,3-dihydro-1H-inden-1-amine (pH and temperature not specified in the publication); 0.000174 mM for N-(3-chlorophenyl)-2-hydroxybenzamide (pH and temperature not specified in the publication); 0.000254 mM for N-(3-chlorophenyl)-5-(trifluoromethyl)-1H-indazol-3-amine (pH and temperature not specified in the publication); 0.00026 mM for N-(3-chlorophenyl)thieno[2,3-d]pyrimidin-4-amine (pH and temperature not specified in the publication); 0.000371 mM for N-(3-chlorophenyl)furo[3,2-c]pyridin-4-amine (pH and temperature not specified in the publication); 0.000516 mM for 2-amino-N-(3-fluorophenyl)benzamide (pH and temperature not specified in the publication); 0.000843 mM for 2-amino-N-[3-(propan-2-yl)phenyl]benzamide (pH and temperature not specified in the publication); 0.000925 mM for N-(3-chlorophenyl)-5-ethoxy-2-hydroxybenzamide (pH and temperature not specified in the publication); 0.003 mM for N-(3-chlorophenyl)-5-(trifluoromethoxy)-1H-indazol-3-amine (IC50 above 0.003 mM, pH and temperature not specified in the publication)
Source tissue: liver
Names used: delta-5 desaturase; FADS1; fatty acid desaturase

Kumon, Y.; Kamisaka, Y.; Tomita, N.; Kimura, K.; Uemura, H.; Yokochi, T.; Yokoyama, R.; Honda, D. Isolation and characterization of a DELTA5-desaturase from Oblongichytrium sp. (2008), Biosci. Biotechnol. Biochem., 72, 2224-2227.
Organisms: Oblongichytrium sp. SEK 347
Protein: Obd5 (B5MFC9)
Natural substrates and products: (8Z,11Z,14Z)-eicosa-8,11,14-trienoyl-[glycerolipid] + ferrocytochrome b5 + O2 + H+ -> (5Z,8Z,11Z,14Z)-eicosatetra-5,8,11,14-tetraenoyl-[glycerolipid] + ferricytochrome b5 + H2O; (8Z,11Z,14Z,17Z)-eicosa-8,11,14,17-tetraenoyl-[glycerolipid] + ferrocytochrome b5 + O2 + H+ -> (5Z,8Z,11Z,14Z,17Z)-eicosa-5,8,11,14,17-pentaenoyl-[glycerolipid] + ferricytochrome b5 + H2O (best substrate)
Substrates and products: eicosa-11,14,17-trienoate + acceptor + O2 + H+ -> eicosa-5,11,14,17-tetraenoate + ? (product: i.e. juniperoate); eicosa-11,14-dienoate + acceptor + O2 + H+ -> eicosa-5,11,14-trienoate + ? (product: i.e. sciadonoate); no activity with 18:2(DELTA9,12), 18:3n-3(DELTA9,12,15), or 22:5n-3(DELTA7,11,13,16,19)
Cofactors: cytochrome b5
Cloning: expressed in Saccharomyces cerevisiae strain BY4741
Names used: DELTA5-desaturase

Saito, T.; Ochiai, H. Identification of DELTA5-fatty acid desaturase from the cellular slime mold Dictyostelium discoideum (1999), Eur. J. Biochem., 265, 809-814.
Organisms: Dictyostelium discoideum, Dictyostelium discoideum AX2
Natural substrates and products: (8Z,11Z,14Z)-icosa-8,11,14-trienoyl-[glycerolipid] + ferrocytochrome b5 + O2 + H+ -> (5Z,8Z,11Z,14Z)-icosatetra-5,8,11,14-tetraenoyl-[glycerolipid] + ferricytochrome b5 + H2O [Dictyostelium discoideum, Dictyostelium discoideum AX2]; (8Z,11Z,14Z,17Z)-icosa-8,11,14,17-tetraenoyl-[glycerolipid] + ferrocytochrome b5 + O2 + H+ -> (5Z,8Z,11Z,14Z,17Z)-icosa-5,8,11,14,17-pentaenoyl-[glycerolipid] + ferricytochrome b5 + H2O [Dictyostelium discoideum, Dictyostelium discoideum AX2]
Cofactors: cytochrome b5 [Dictyostelium discoideum]
Cloning: expressed in Saccharomyces cerevisiae strain InvSc1 [Dictyostelium discoideum]
Names used: DELTA5 desaturase [Dictyostelium discoideum]; DELTA5-fatty acid desaturase [Dictyostelium discoideum]

Peng, K.; Zheng, C.; Xue, J.; Chen, X.; Yang, W.; Liu, J.; Bai, W.; Li, H. Delta 5 fatty acid desaturase upregulates the synthesis of polyunsaturated fatty acids in the marine diatom Phaeodactylum tricornutum (2014), J. Agric. Food Chem., 62, 8773-8776.
Organisms: Phaeodactylum tricornutum
Natural substrates and products: (8Z,11Z,14Z)-icosa-8,11,14-trienoyl-[glycerolipid] + ferrocytochrome b5 + O2 + H+ -> (5Z,8Z,11Z,14Z)-icosatetra-5,8,11,14-tetraenoyl-[glycerolipid] + ferricytochrome b5 + H2O; (8Z,11Z,14Z,17Z)-icosa-8,11,14,17-tetraenoyl-[glycerolipid] + ferrocytochrome b5 + O2 + H+ -> (5Z,8Z,11Z,14Z,17Z)-icosa-5,8,11,14,17-pentaenoyl-[glycerolipid] + ferricytochrome b5 + H2O
Cofactors: cytochrome b5
Function: metabolism (delta 5 desaturase plays a role in the eicosapentaenoic acid biosynthetic pathway)
Cloning: overexpressed in Phaeodactylum tricornutum
Names used: D5b; delta 5 desaturase; DELTA 5 fatty acid desaturase

Altabe, S.; Aguilar, P.; Caballero, G.; De Mendozal, D. The Bacillus subtilis acyl lipid desaturase is a DELTA5 desaturase (2003), J. Bacteriol., 185, 3228-3231.
Organisms: Bacillus subtilis, Bacillus subtilis JH642
Natural substrates and products: (8Z,11Z,14Z)-icosa-8,11,14-trienoyl-[glycerolipid] + ferrocytochrome b5 + O2 + H+ -> (5Z,8Z,11Z,14Z)-icosatetra-5,8,11,14-tetraenoyl-[glycerolipid] + ferricytochrome b5 + H2O [Bacillus subtilis, Bacillus subtilis JH642]; (8Z,11Z,14Z,17Z)-icosa-8,11,14,17-tetraenoyl-[glycerolipid] + ferrocytochrome b5 + O2 + H+ -> (5Z,8Z,11Z,14Z,17Z)-icosa-5,8,11,14,17-pentaenoyl-[glycerolipid] + ferricytochrome b5 + H2O [Bacillus subtilis, Bacillus subtilis JH642]
Substrates and products: the enzyme catalyzes the introduction of a cis-double bond at the DELTA5 position of a wide range of saturated fatty acids including tetradecanoic acid, pentadecanoic acid, octadecanoic acid, 14-methyl pentadecanoic acid, 15-methylhexadecanoic acid, and 14-methylhexadecanoic acid [Bacillus subtilis, Bacillus subtilis JH642]
Cofactors: cytochrome b5 [Bacillus subtilis]
Names used: DELTA5 desaturase [Bacillus subtilis]; DELTA5-Des [Bacillus subtilis]

Knutzon, D.; Thurmond, J.; Huang, Y.; Chaudhary, S.; Bobik Jr., E.; Chan, G.; Kirchner, S.; Mukerji, P. Identification of DELTA5-desaturase from Mortierella alpina by heterologous expression in bakers yeast and canola (1998), J. Biol. Chem., 273, 29360-29366.
Organisms: Mortierella alpina, Mortierella alpina ATCC 32221
Substrates and products: linoleic acid + ferrocytochrome b5 + O2 + H+ -> pinolenic acid + ferricytochrome b5 + H2O (product: pinoleinic acid is DELTA5,9,12-18:3) [Mortierella alpina, Mortierella alpina ATCC 32221]; oleic acid + ferrocytochrome b5 + O2 + H+ -> taxoleic acid + ferricytochrome b5 + H2O (product: taxoleic acid is DELTA5,9-18:2) [Mortierella alpina, Mortierella alpina ATCC 32221]
Cofactors: cytochrome b5 [Mortierella alpina]
Cloning: expressed in Saccharomyces cerevisiae strain SC334 and in transgenic canola seeds [Mortierella alpina]
Names used: DELTA5-desaturase [Mortierella alpina]

Cho, H.; Nakamura, M.; Clarke, S. Cloning, expression, and fatty acid regulation of the human DELTA-5 desaturase (1999), J. Biol. Chem., 274, 37335-37339.
Organisms: Homo sapiens, Rattus norvegicus
Protein: FADS3 (Q9Y5Q0) [Homo sapiens]
Natural substrates and products: (8Z,11Z,14Z)-icosa-8,11,14-trienoyl-[glycerolipid] + ferrocytochrome b5 + O2 + H+ -> (5Z,8Z,11Z,14Z)-icosatetra-5,8,11,14-tetraenoyl-[glycerolipid] + ferricytochrome b5 + H2O [Rattus norvegicus, Homo sapiens]; (8Z,11Z,14Z,17Z)-icosa-8,11,14,17-tetraenoyl-[glycerolipid] + ferrocytochrome b5 + O2 + H+ -> (5Z,8Z,11Z,14Z,17Z)-icosa-5,8,11,14,17-pentaenoyl-[glycerolipid] + ferricytochrome b5 + H2O [Rattus norvegicus, Homo sapiens]
Substrates and products: no activity with 18:3(n-3) [Rattus norvegicus, Homo sapiens]
Cofactors: cytochrome b5 [Rattus norvegicus, Homo sapiens]
Expression: down-regulated (when rats are fed a diet containing 10% (v/v) safflower oil or menhaden fish oil, the level of hepatic mRNA is 25% of that found in the liver of rats fed a fat-free diet or a diet containing triolein) [Rattus norvegicus]
Localisation: membrane [Rattus norvegicus, Homo sapiens]
Source tissue: brain (most abundant) [Homo sapiens]; heart (most abundant) [Homo sapiens]; kidney [Homo sapiens]; liver (most abundant) [Homo sapiens]; lung [Homo sapiens]; pancreas [Homo sapiens]; placenta [Homo sapiens]; skeletal muscle [Homo sapiens]
Cloning: expressed in CHO cells [Rattus norvegicus, Homo sapiens]
Names used: D5D [Rattus norvegicus, Homo sapiens]; delta-5 desaturase [Rattus norvegicus, Homo sapiens]

Rodriguez, A.; Sarda, P.; Nessmann, C.; Boulot, P.; Leger, C.; Descomps, B. DELTA6- and DELTA5-desaturase activities in the human fetal liver: Kinetic aspects (1998), J. Lipid Res., 39, 1825-1832.
Organisms: Homo sapiens
Natural substrates and products: (8Z,11Z,14Z)-icosa-8,11,14-trienoyl-[glycerolipid] + ferrocytochrome b5 + O2 + H+ -> (5Z,8Z,11Z,14Z)-icosatetra-5,8,11,14-tetraenoyl-[glycerolipid] + ferricytochrome b5 + H2O
Substrates and products: dihomo-gamma-linolenic acid + ferrocytochrome b5 + O2 + H+ -> arachidonic acid + ferricytochrome b5 + H2O
Cofactors: cytochrome b5
KM: 0.0245 mM for dihomo-gamma-linolenic acid (at pH 7.4 and 37°C)
Function: metabolism (the DELTA5-desaturase is involved in the last step of arachidonic acid (20:4n-6) biosynthesis from dihomo-gamma-linolenic acid (20:3n-6), contributing to the balance between the prostanoids of the 1- and 2-series)
Localisation: microsome
Source tissue: liver (fetal liver)
Names used: DELTA5-desaturase

Meesapyodsuk, D.; Qiu, X. The front-end desaturase: Structure, function, evolution and biotechnological use (2012), Lipids, 47, 227-237.
Organisms: Mortierella alpina
Protein: DES1 (O74212)
Natural substrates and products: (8Z,11Z,14Z)-icosa-8,11,14-trienoyl-[glycerolipid] + ferrocytochrome b5 + O2 + H+ -> (5Z,8Z,11Z,14Z)-icosatetra-5,8,11,14-tetraenoyl-[glycerolipid] + ferricytochrome b5 + H2O; dihomo-gamma-linolenic acid + ferrocytochrome b5 + O2 + H+ -> arachidonic acid + ferricytochrome b5 + H2O
Cofactors: cytochrome b5
Names used: DELTA5 desaturase

El Boustani, S.; Causse, J.; Descomps, B.; Monnier, L.; Mendy, F.; de Paulet, A. Direct in vivo characterization of delta 5 desaturase activity in humans by deuterium labeling: Effect of insulin (1989), Metab. Clin. Exp., 38, 315-321.
Organisms: Homo sapiens
Substrates and products: dihomo-gamma-linolenic acid + ferrocytochrome b5 + O2 + H+ -> arachidonic acid + ferricytochrome b5 + H2O
Cofactors: cytochrome b5
Activators (+): the enzyme is modulated by insulin
Source tissue: blood plasma
Names used: delta 5 desaturase

Imamura, S.; Morioka, T.; Yamazaki, Y.; Numaguchi, R.; Urata, H.; Motoyama, K.; Mori, K.; Fukumoto, S.; Shoji, T.; Emoto, M.; Inaba, M. Response to comment on Imamura et al. Plasma polyunsaturated fatty acid profile and delta-5 desaturase activity are altered in patients with type 2 diabetes (2014), Metab. Clin. Exp., 63, 1432-1438.
Organisms: Homo sapiens
Substrates and products: dihomo-gamma-linolenic acid + ferrocytochrome b5 + O2 + H+ -> arachidonic acid + ferricytochrome b5 + H2O
Cofactors: cytochrome b5
Expression: down-regulated (the estimated enzyme activity is lower in subjects with type 2 diabetes compared with those with normal glucose tolerance)
Source tissue: blood plasma
Names used: D5D; delta-5 desaturase; DELTA5 desaturase

Saito, T.; Kato, A.; Ochiai, H.; Morita, N. Temperature adaptation in Dictyostelium: Role of DELTA5 fatty acid desaturase (2005), Microbiology, 151, 113-119.
Organisms: Dictyostelium discoideum, Dictyostelium discoideum AX2
Cofactors: cytochrome b5 [Dictyostelium discoideum]
Function: malfunction (the lower dienoic acid content of the fadA mutant results in a tolerance of elevated temperatures during development, but not during the growth phase) [Dictyostelium discoideum]; physiological function (isoforms FadA and FadB are involved in temperature adaptation. Isoform FadA is mainly responsible for the production of dienoic fatty acids, whereas isoform FadB has a supplementary function) [Dictyostelium discoideum]
Names used: DELTA5 fatty acid desaturase [Dictyostelium discoideum]; FadA (isoform) [Dictyostelium discoideum]; FadB (isoform) [Dictyostelium discoideum]

Irazu, C.; Gonzalez-Rodriguez, S.; Brenner, R. DELTA5 Desaturase activity in rat kidney microsomes (1993), Mol. Cell. Biochem., 129, 31-37.
Organisms: Rattus norvegicus
Natural substrates and products: (8Z,11Z,14Z)-icosa-8,11,14-trienoyl-[glycerolipid] + ferrocytochrome b5 + O2 + H+ -> (5Z,8Z,11Z,14Z)-icosatetra-5,8,11,14-tetraenoyl-[glycerolipid] + ferricytochrome b5 + H2O
Cofactors: ATP (dependent on); CoA (dependent on); cytochrome b5 (dependent on); NADH (dependent on)
Activators (+): (8Z,11Z,14Z)-icosa-8,11,14-trienoyl-[glycerolipid] (the DELTA5 desaturase activity in kidney microsomes increases linearly with the substrate concentration up to 0.02 mM); neither the cytosolic renal fraction nor the cytosolic liver fraction enhance the DELTA5 desaturase activity
KM: 0.056 mM for (8Z,11Z,14Z)-icosa-8,11,14-trienoyl-[glycerolipid] (at pH 7.0 and 36°C)
Localisation: microsome
Source tissue: kidney
pH optimum: 7
Names used: DELTA5 desaturase; DES5

Shimizu, S.; Kawashima, H.; Akimoto, K.; Shinmen, Y.; Sugano, H.; Yamada, H. Inhibition of DELTA5-desaturase in polyunsaturated fatty acid biosynthesis by (-)-asarinin and (-)-epiasarinin (1992), Phytochemistry, 31, 757-760.
Organisms: Rattus norvegicus
Natural substrates and products: dihomo-gamma-linolenic acid + ferrocytochrome b5 + O2 + H+ -> arachidonic acid + ferricytochrome b5 + H2O
Cofactors: cytochrome b5
Inhibitors (-): (+)-episesamin (specific inhibitor); (+)-sesamin (specific inhibitor); (+)-sesaminol (specific inhibitor); (+)-sesamolin (specific inhibitor); (-)-asarinin (non-competitive inhibitor); (-)-epiasarinin (non-competitive inhibitor)
Ki: 0.28 mM for (-)-asarinin (pH and temperature not specified in the publication); 0.71 mM for (-)-epiasarinin (pH and temperature not specified in the publication)
Localisation: microsome
Source tissue: liver
Names used: DELTA5-desaturase

Sayanova, O.; Haslam, R.; Caleron, M.; Napier, J. Cloning and characterization of unusual fatty acid desaturases from Anemone leveillei: Identification of an acyl-coenzyme A C20 DELTA5-desaturase responsible for the synthesis of sciadonic acid (2007), Plant Physiol., 144, 455-467.
Organisms: Anemone leveillei
Substrates and products: eicosa-11,14,17-trienoyl-CoA + acceptor + O2 + H+ -> eicosa-5,11,14,17-tetraenoyl-CoA + ? (product: i.e. juniperoyl-CoA); eicosa-11,14-dienoyl-CoA + acceptor + O2 + H+ -> eicosa-5,11,14-trienoyl-CoA + ? (product: i.e. sciadonoyl-CoA)
Cofactors: the enzyme does not contain a cytochrome b5 domain
Source tissue: seed
Cloning: expressed in Arabidopsis thaliana
Names used: AL21; C20 DELTA5cis-desaturase; DELTA5-desaturase

Gromovsky, A.D.; Schugar, R.C.; Brown, A.L.; Helsley, R.N.; Burrows, A.C.; Ferguson, D.; Zhang, R.; Sansbury, B.E.; Lee, R.G.; Morton, R.E.; Allende, D.S.; Parks, J.S.; Spite, M.; Brown, J.M. DELTA-5 fatty acid desaturase FADS1 impacts metabolic disease by balancing proinflammatory and proresolving lipid mediators (2017), Arterioscler. Thromb. Vasc. Biol., 38, 218-231 .
Organisms: Homo sapiens
Protein: FADS1 (O60427)
Substrates and products: dihomo-gamma-linolenic acid + ferrocytochrome b5 + O2 + H+ -> arachidonic acid + ferricytochrome b5 + H2O
Function: physiological function (Fads1 is an effector of LXR agonist-driven transcriptional control of fatty acid and cholesterol metabolic programs in the liver. Fads1 reciprocally regulates hepatic inflammation and lipogenesis. Fads1 knockdown promotes Dyslipidemia and Atherosclerosis in a diet-specific manner)
Source tissue: liver
Names used: FADS1

Wang, Y.D.; Peng, K.C.; Wu, J.L.; Chen, J.Y. Transgenic expression of salmon DELTA-5 and DELTA-6 desaturase in zebrafish muscle inhibits the growth of Vibrio alginolyticus and affects fish immunomodulatory activity (2014), Fish Shellfish Immunol., 39, 223-230 .
Organisms: Salmo salar
Protein: Fadsd5 (Q8QGE2)
Function: physiological function (investigation of the effects of DELTA-5 and DELTA-6 desaturase on antibacterial and immunomodulatory activity in transgenic zebrafish infected with Vibrio alginolyticus. Overexpression of DELTA-5 and DELTA-6 desaturase enhances antibacterial activity at 4 and 12 h after injection of bacteria into muscle, as compared to controls. Expression of immune-related genes (IL-1b, IL-22, and TNF-a) is observed to be altered in transgenic fish after 4 h of bacterial infection, resulting in a significant decrease in the inflammatory response, as compared to control fish. Muscle-specific expression of transgenic desaturases in zebrafish not only enhances polyunsaturated fatty acid production, but also enhances antibacterial and anti-inflammatory activity)
Cloning: investigation of the effects of DELTA-5 and DELTA-6 desaturase on antibacterial and immunomodulatory activity in transgenic zebrafish infected with Vibrio alginolyticus. Overexpression of DELTA-5 and DELTA-6 desaturase enhances antibacterial activity at 4 and 12 h after injection of bacteria into muscle, as compared to controls. Expression of immune-related genes (IL-1b, IL-22, and TNF-a) is observed to be altered in transgenic fish after 4 h of bacterial infection, resulting in a significant decrease in the inflammatory response, as compared to control fish. Muscle-specific expression of transgenic desaturases in zebrafish not only enhances polyunsaturated fatty acid production, but also enhances antibacterial and anti-inflammatory activity
Application: agriculture (DELTA-5 and DELTA-6 desaturase are candidate genes for use in aquaculture, to enhance both disease resistance and fish oil production)
Names used: delta-5 desaturase

Lopez-Vicario, C.; Gonzalez-Periz, A.; Rius, B.; Moran-Salvador, E.; Garcia-Alonso, V.; Lozano, J.; Bataller, R.; Cofan, M.; Kang, J.; Arroyo, V.; Claria, J.; Titos, E. Molecular interplay between DELTA5/DELTA6 desaturases and long-chain fatty acids in the pathogenesis of non-alcoholic steatohepatitis (2014), Gut, 63, 344-355 .
Organisms: Homo sapiens, Mus musculus
Protein: FADS1 (O60427) [Homo sapiens]; Fads1 (Q920L1) [Mus musculus]
Inhibitors (-): CP-24879 (the combined DELTA5 desaturase/DELTA6 desaturase inhibitor significantly reduces intracellular lipid accumulation and inflammatory injury in hepatocytes) [Mus musculus]
Source tissue: liver (increased expression of DELTA5 desaturase and DELTA6 desaturase at both mRNA and protein level are confirmed in livers from mice with high-fat diet-induced obesity and non-alcoholic steatohepatitis (NASH)) [Mus musculus]

Hagstroem, A.K.; Albre, J.; Tooman, L.K.; Thirmawithana, A.H.; Corcoran, J.; Loefstedt, C.; Newcomb, R.D. A novel fatty acyl desaturase from the pheromone glands of Ctenopseustis obliquana and C. herana with specific Z5-desaturase activity on myristic acid (2014), J. Chem. Ecol., 40, 63-70 .
Organisms: Ctenopseustis herana, Ctenopseustis obliquana
Protein: desat7 (V5RGA3) [Ctenopseustis herana]; desat7 (V5RE74), desat7 (V5REH3) [Ctenopseustis obliquana]
Substrates and products: the encoded enzyme displays DELTA5-desaturase activity on myristic acid to produce Z5-14:acyl, when heterologously expressed in yeast, but is not able to desaturate any other fatty acid (C8-C16) [Ctenopseustis herana, Ctenopseustis obliquana]; the encoded enzyme displays DELTA5-desaturase activity on myristic acid to produce Z5-14:acyl, when heterologously expressed in yeast, but is not able to desaturate any other fatty acid (C8–C16) [Ctenopseustis obliquana]
Function: physiological function (involved in moth pheromone biosynthesis) [Ctenopseustis herana, Ctenopseustis obliquana]
Source tissue: pheromone gland [Ctenopseustis herana, Ctenopseustis obliquana]
Cloning: expression in Saccharomyces cerevisiae [Ctenopseustis herana, Ctenopseustis obliquana]
Names used: desat7 [Ctenopseustis herana, Ctenopseustis obliquana]